3-Prime-Phosphate-Terminated-DNAs (cpd36898) in ModelSEED biochemistry

formula C5H7O9P2R2, charge -3; SMILES *OP(=O)([O-])OC[C@H]1O[C@@H](*)C[C@@H]1OP(=O)([O-])[O-]

Synonyms: a DNA with 3'-terminal-phosphate; a [DNA]-nucleotide-3'-phosphate

MetaCyc 3-Prime-Phosphate-Terminated-DNAs

Formed in:
- H2O + DNA-with-3-prime-pp-5-prime-G-cap <=> 2 H+ + GMP + 3-Prime-Phosphate-Terminated-DNAs (rxn47169, EC 3.1.12.2)
- H2O + Damaged-DNA-Pyrimidine <=> 5-Phospho-terminated-DNAs + 4-keto-2-pentenal + 3-Prime-Phosphate-Terminated-DNAs + Modified-Bases (rxn57315)
- H2O + DNA-With-GO <=> 2 H+ + 8-Oxoguanine + 5-Phospho-terminated-DNAs + 4-keto-2-pentenal + 3-Prime-Phosphate-Terminated-DNAs (rxn59861)
- H2O + a purine base lesion in DNA <=> 5-Phospho-terminated-DNAs + 4-keto-2-pentenal + 3-Prime-Phosphate-Terminated-DNAs + Modified-Bases (rxn60413)
- H2O + DNA-containing-diamino-hydro-formamidops <=> 2 H+ + 2,6-Diamino-4-hydroxy-5-(N-methyl)formamidopyrimidine + 5-Phospho-terminated-DNAs + 4-keto-2-pentenal + 3-Prime-Phosphate-Terminated-DNAs (rxn60515)
Consumed in:
- 2 H+ + 3-Prime-Phosphate-Terminated-DNAs + RNA-Ligase-L-histidine-guanylate <=> Protein-Histidines + DNA-with-3-prime-pp-5-prime-G-cap (rxn41955)
- ATP + 2 H+ + 3-Prime-Phosphate-Terminated-DNAs <=> PPi + DNA-with-3-prime-pp-5-prime-A-cap (rxn42963, EC 6.5.1.M2)
- 3 H+ + 3-Prime-Phosphate-Terminated-DNAs + DNA-Ligase-L-lysine-adenylate <=> BCCP-monomers + DNA-with-3-prime-pp-5-prime-A-cap (rxn44735)
- GTP + 5-Dephospho-DNA + 3-Prime-Phosphate-Terminated-DNAs <=> PPi + GMP + DNA-N (rxn45256)
- H2O + 3-Prime-Phosphate-Terminated-DNAs <=> Phosphate + 3-Hydroxy-Terminated-DNAs (rxn60648)